Ortholog: Poxviridae assembly protein G7
KEGG ortholog K25980
Symbol: G7L

Functional classification
KEGG Orthology (KO) > Brite Hierarchies > Viral protein families > Viral proteins
Viral proteins > dsDNA viruses > Poxviridae

References
Meis RJ and Condit RC. Genetic and molecular biological characterization of a vaccinia virus gene which renders the virus dependent on isatin-beta-thiosemicarbazone (IBT). Virology 182:442-54 (1991) PMID:2024483
Szajner P et al. A complex of seven vaccinia virus proteins conserved in all chordopoxviruses is required for the association of membranes and viroplasm to form immature virions. Virology 330:447-59 (2004) doi:10.1016/j.virol.2004.10.008
